# DAK, dihydroxyacetone kinase 2 homolog (S. cerevisiae) (Homo sapiens)

Lipid-related gene in the LIPID MAPS Proteome Database (LMP006684). Gene ID 26007. UniProt Q3LXA3.

Synonyms: NET45
Alternate names: bifunctional ATP-dependent dihydroxyacetone kinase/FAD-AMP lyase (cyclizing); DHA kinase; glycerone kinase; Dha kinase/FMN cyclase; FAD-AMP lyase cyclizing; FAD-AMP lyase cyclic FMN forming; ATP-dependent dihydroxyacetone kinase
Map Location: 11q12.2
EC Number: 2.7.1.28
Summary: This gene is a member of the family of dihydroxyacetone kinases, which have a protein structure distinct from other kinases. The product of this gene phosphorylates dihydroxyacetone, and also catalyzes the formation of riboflavin 4',5'-phosphate (aka cyclin FMN) from FAD. Several alternatively spliced transcript variants have been identified, but the full-length nature of only one has been determined. [provided by RefSeq, Jul 2008]
KEGG pathways: Carbon metabolism; Glycerolipid metabolism; RIG-I-like receptor signaling pathway
Reactome pathways: RIG-I/MDA5 mediated induction of IFN-alpha/beta pathways
GO function: ATP binding (IEA); FAD-AMP lyase (cyclizing) activity (IDA); glycerone kinase activity (IDA); metal ion binding (IEA); triokinase activity (IDA)
GO process: carbohydrate phosphorylation (IDA); cellular carbohydrate metabolic process (IDA); glycerol metabolic process (IEA); innate immune response (TAS); regulation of innate immune response (IDA)
GO component: cytosol (TAS); extracellular vesicular exosome (IDA); nucleus (IDA)
Domains: Dak kinase; DhaL domain; Dihydroxyacetone kinase